INSL5 amide (mouse)
Type: peptide

Targets:
1. RXFP4 [Rxfp4] (agonist, full agonist; pKi 7.1; mouse; PMID 21866895)
2. RXFP4 [Rxfp4] (agonist, full agonist; pIC50 6.8; mouse; PMID 21866895)